BioModels BIOMD0000000972: Tang2020 - Estimation of transmission risk of COVID-19 and impact of public health interventions - update

Organism: Severe acute respiratory syndrome coronavirus 2; Homo sapiens
Publication: PMID 32099934
Annotated as: DOID:0080600

The basic reproduction number of an infectious agent is the average number of infections one case can generate over the course of the infectious period, in a naïve, uninfected population. It is well-known that the estimation of this number may vary due to several methodological issues, including different assumptions and choice of parameters, utilized models, used datasets and estimation period. With the spreading of the novel coronavirus (2019-nCoV) infection, the reproduction number has been found to vary, reflecting the dynamics of transmission of the coronavirus outbreak as well as the case reporting rate. Due to significant variations in the control strategies, which have been changing over time, and thanks to the introduction of detection technologies that have been rapidly improved, enabling to shorten the time from infection/symptoms onset to diagnosis, leading to faster confirmation of the new coronavirus cases, our previous estimations on the transmission risk of the 2019-nCoV need to be revised. By using time-dependent contact and diagnose rates, we refit our previously proposed dynamics transmission model to the data available until January 29th, 2020 and re-estimated the effective daily reproduction ratio that better quantifies the evolution of the interventions. We estimated when the effective daily reproduction ratio has fallen below 1 and when the epidemics will peak. Our updated findings suggest that the best measure is persistent and strict self-isolation. The epidemics will continue to grow, and can peak soon with the peak time depending highly on the public health interventions practically implemented.

Compartments: Wuhan (size 1) NCIT:C25632, NCIT:C16428

Species
- Susceptible: initial 1.1081e+07; NCIT:C171133
- Exposed: initial 23382.3; NCIT:C171133
- Infected: initial 2200; NCIT:C171133
- Asymptomatic: initial 531.176; NCIT:C171133
- Susceptible_quarantined: initial 163804; NCIT:C71902; NCIT:C171133
- Exposed_quarantined: initial 0.378022; NCIT:C71902; NCIT:C171133
- Hospitalised: initial 515.168; NCIT:C171133; NCIT:C25179
- Recovered: initial 1898.36

Reactions
1. Susceptible_to_Exposed: Susceptible => Exposed
   modifiers: Infected (raises the rate), Asymptomatic (raises the rate)
   rate = Wuhan * Rate_Law_for_reaction(beta, c, Susceptible, Infected, theta, Asymptomatic, q)
   NCIT:C171133
2. Susceptible_to_Susceptible_quarantined: Susceptible => Susceptible_quarantined
   modifiers: Infected (raises the rate), Asymptomatic (raises the rate)
   rate = Wuhan * Rate_Law_for_reaction_1(c, q, beta, Susceptible, Infected, theta, Asymptomatic)
   NCIT:C71902, NCIT:C171133
3. Quarantined_to_Susceptible: Susceptible_quarantined => Susceptible
   rate = Wuhan * lambda * Susceptible_quarantined
4. Exposed_to_Infected: Exposed => Infected
   rate = Wuhan * Rate_Law_for_reaction_3(sigma, rho, Exposed)
   NCIT:C171133
5. Exposed_to_Asymptomatic: Exposed => Asymptomatic
   rate = Wuhan * Rate_Law_for_reaction_4(sigma, rho, Exposed)
   NCIT:C171133, NCIT:C168121
6. Infected_to_Hospitalised: Infected => Hospitalised
   rate = Wuhan * delta_I * Infected
   NCIT:C25179, NCIT:C171133
7. Infected_to_Recovered: Infected => Recovered
   rate = Wuhan * gamma_I * Infected
   NCIT:C25746
8. Asymptomatic_to_Recovered: Asymptomatic => Recovered
   rate = Wuhan * gamma_A * Asymptomatic
   NCIT:C25746
9. Hospitalised_to_Recovered: Hospitalised => Recovered
   rate = Wuhan * gamma_H * Hospitalised
   NCIT:C25746
10. Infected_to_Deceased: Infected => (nothing)
   rate = Wuhan * alpha * Infected
   NCIT:C28554, NCIT:C171133
11. Hospitalised_to_Deceased: Hospitalised => (nothing)
   rate = Wuhan * alpha * Hospitalised
   NCIT:C28554, NCIT:C171133
12. Susceptible_to_Exposed_quarantined: Susceptible => Exposed_quarantined
   modifiers: Infected (raises the rate), Asymptomatic (raises the rate)
   rate = Wuhan * Rate_Law_for_reaction_11(beta, c, q, Susceptible, Infected, theta, Asymptomatic)
   NCIT:C71902, NCIT:C171133
13. Exposed_quarantined_to_Hospitalised: Exposed_quarantined => Hospitalised
   rate = Wuhan * delta_q * Exposed_quarantined
   NCIT:C25179, NCIT:C171133

Rules and equations
- c = (c_0 - c_b) * exp((-r_1) * time) + c_b
- delta_I = delta_I_f * delta_I_0 / ((delta_I_f - delta_I_0) * exp((-r_2) * time) + delta_I_0)
- Infected_0 = Infected + Asymptomatic

Functions
- Rate_Law_for_reaction_4(sigma, rho, E) = sigma * (1 - rho) * E
- Rate_Law_for_reaction_3(sigma, rho, E) = sigma * rho * E
- Rate_Law_for_reaction(beta, c, S, I, theta, A, q) = beta * c * (1 - q) * S * (I + theta * A)
- Rate_Law_for_reaction_1(c, q, beta, S, I, theta, A) = c * q * (1 - beta) * S * (I + theta * A)
- Rate_Law_for_reaction_11(beta, c, q, S, I, theta, A) = beta * c * q * S * (I + theta * A)

Parameters
beta = 2.1011e-08; q = 1.2858e-05; sigma = 0.142857; lambda = 0.0714285; rho = 0.86834; delta_q = 0.1259; gamma_I = 0.33029; gamma_A = 0.13978; gamma_H = 0.11624; alpha = 1.7826e-05; theta = 1; c_lockdown = 14.781
q_lockdown = 1.2858e-05; c_0 = 14.781; c_b = 2.9253; r_1 = 1.3768; r_2 = 0.3283; delta_I_0 = 0.13266; delta_I_f = 2.7367